Abscisic acid (ABA) mediated signaling

Organism: Oryza sativa
Source: Plant Reactome R-OSA-3899351; GO: abscisic acid-activated signaling pathway (GO:0009738)

Evidence (PubMed): 20522527, 22071266, 23265948, 22726910, 22118610, 20713515

Part of: Response to Drought; HSFA7/ HSFA6B-regulatory network-induced by drought and ABA.; Response to salinity; ABA biosynthesis and mediated signaling

Steps, following the curated links (steps without a link are placed after those that make their inputs):

(1) ABAR dimer + abscisic acid (ABA) => ABAR:ABA
2 ABA + ABAR-dimer => 2 ABAR:ABA
Takes place in: cytosol
In the presence of abscisic acid (ABA), cytosolic PYL9-like dimer dissociates to form ABA-associated PYL9-like monomers (Klingler et al. 2010).
Where:
  ABA = (+)-abscisate
  ABAR-dimer = complex of 2 ABAR
  ABAR = any of ABAR (RCAR5) (PYL5), ABAR-like (UPI0001C7D931), ABAR-like (LOC_Os01g61210), ABAR-like (UPI0001C7C4DA), ABAR-like (Os03g0297600), ABAR-like (PYL9), ABAR-like (LOC_Os02g13330), ABAR-like (PYL10)
  ABAR:ABA = complex of ABA, ABAR
Evidence (PubMed): 20522527
Followed by: step 2

(2) ABAR:ABA + PP2C => ABAR:ABA:PP2C
ABAR:ABA + PP2C => ABAR:ABA:PP2C
Takes place in: cytosol
Cytosolic ABAR (RCAR/PYR/PYL) associated with ABA binds and sequesters PP2C (Klingler et al. 2010).
Where:
  PP2C = any of PP2C-30 (PP2C30), PP2C-like (PP2C50), PP2C-like (Os01g0846300), PP2C-like (PP2C68), PP2C-like (PP2C53)
  ABAR:ABA:PP2C = complex of ABAR:ABA, PP2C
Evidence (PubMed): 20522527

(3) PP2C and SAPK8 form an PP2C:SAPK8 complex
PP2C + SnRK2 => PP2C:SnRK2 heterodimer
Takes place in: cytosol
Where:
  SnRK2 = any of SnRK2-like (SAPK9), SnRK2-like (SAPK10)
  PP2C:SnRK2 heterodimer = complex of PP2C, SnRK2
Evidence (PubMed): 20522527

(4) Dissociation of PP2C:SnRK2 heterodimer
PP2C:SnRK2 heterodimer => PP2C + SnRK2
Takes place in: cytosol
Activated by: ABAR:ABA
The dissociation of cytosolic PP2C:SnRK2 heterodimer into its components is positively regulated by the PYL9-like (RCAR1):ABA complex (Klingler et al. 2010).
Evidence (PubMed): 20522527

(5) SnRK2 + ATP => phospho-SnRK2 + ADP
ATP + SnRK2 => ADP + phospho-SnRK2
Takes place in: cytosol
Catalyst: SnRK2, protein kinase activity
Inhibitors (-): PP2C
Autophosphorylation of cytosolic SNRKE is inhibited by PP2C (Klingler et al. 2010).
Where:
  phospho-SnRK2 = any of phospho-SnRK2 like (SAPK9), phospho-SnRK2 like (SAPK10), phospho-SnRK2 like (SAPK8)
  phospho-SnRK2 like (SAPK9): with phosphorylated residue
  phospho-SnRK2 like (SAPK10): with phosphorylated residue
  phospho-SnRK2 like (SAPK8): with phosphorylated residue
Evidence (PubMed): 20522527

(6) bZIP(ABFs/AREBs) + ATP => phospho-bZIP transcription factors (ABRE binding) + ATP
ATP + bZIP transcription factors (ABFs/AREBs) => ADP + phospho-bZIP transcription factors (ABRE binding)
Takes place in: cytosol
Catalyst: phospho-SnRK2, protein kinase activity
Cytosolic phospho-SAPK8 catalyzes the phosphorylation of the transcription factor AREB-like, activating it.
Where:
  bZIP transcription factors (ABFs/AREBs) = any of bZIP transcription factor (ABRE binding) (Os07g0686100), bZIP transcription factor (ABRE binding) (LOC_Os03g20650), bZIP transcription factor (ABRE binding) (UPI0001C7EA56), bZIP transcription factor (ABRE binding) (BZIP23), bZIP transcription factor (ABRE binding) (Os09g0456200), bZIP transcription factor (ABRE binding) (BZIP46)
  phospho-bZIP transcription factors (ABRE binding) = any of phospho-bZIP transcription factor (ABRE binding) (Os07g0686100), phospho-bZIP transcription factor (ABRE binding) (LOC_Os03g20650), phospho-bZIP transcription factor (ABRE binding) (UPI0001C7EA56), phospho-bZIP transcription factor (ABRE binding) (BZIP23), phospho-bZIP transcription factor (ABRE binding) (Os09g0456200), phospho-bZIP transcription factor (ABRE binding) (BZIP46), phospho-bZIP transcription factor (ABRE binding) (Os05g0489700)
  phospho-bZIP transcription factor (ABRE binding) (Os07g0686100): with phosphorylated residue
  phospho-bZIP transcription factor (ABRE binding) (LOC_Os03g20650): with phosphorylated residue
  phospho-bZIP transcription factor (ABRE binding) (UPI0001C7EA56): with phosphorylated residue
  phospho-bZIP transcription factor (ABRE binding) (BZIP23): with phosphorylated residue
  phospho-bZIP transcription factor (ABRE binding) (Os09g0456200): with phosphorylated residue
  phospho-bZIP transcription factor (ABRE binding) (BZIP46): with phosphorylated residue
  phospho-bZIP transcription factor (ABRE binding) (Os05g0489700): with phosphorylated residue
Evidence (PubMed): 20522527
Followed by: step 7

(7) Translocation of cytosolic phospho-bZIP transcription factors to nucleus
phospho-bZIP transcription factors (ABRE binding) [cytosol] => phospho-bZIP transcription factors (ABRE binding) [nucleoplasm]
Movement of activated bZIP transcription factors (or their associated complex) into the nucleus

(8) KAT1-like + ATP -> phospho-KAT1-like + ADP
KAT1 like (Os02g0245800) [plasma membrane] + ATP [cytosol] => ADP [cytosol] + phospho KAT1 like (Os02g0245800) [plasma membrane]
Catalyst: phospho-SnRK2 [cytosol], protein kinase activity
Where:
  phospho KAT1 like (Os02g0245800): with phosphorylated residue

(9) CPK6-like + 6 Ca++ -> activated CPK6-like
4 Ca2+ + CPK6 like => Activated CPK6 like
Takes place in: cytosol
Inhibitors (-): PP2C
Where:
  CPK6 like = any of CPK6 like (CPK13), CPK6 like (CPK5)
  Activated CPK6 like = complex of 4 Ca2+, CPK6 like

(10) SLAC1-like + ATP => phospho-SLAC1-like + ATP
ATP [cytosol] + SLAC1-like (Os04g0574700) [plasma membrane] => ADP [cytosol] + phospho-SLAC1-like (Os04g0574700) [plasma membrane]
Catalyst: phospho-SnRK2 [cytosol], protein kinase activity
Activated by: Activated CPK6 like [cytosol]
Inhibitors (-): PP2C [cytosol]
Cytosolic phospho-SNRKE catalyzes the phosphorylation of the plasma membrane-associated anion channel protein SLAC1, activating it (Klingler et al. 2010).
Where:
  phospho-SLAC1-like (Os04g0574700): with phosphorylated residue
Evidence (PubMed): 20522527

Genes (27): BZIP23, BZIP46, CPK13, CPK5, LOC_Os01g61210, LOC_Os02g13330, LOC_Os03g20650, Os01g0846300, Os02g0245800, Os03g0297600, Os04g0574700, Os05g0489700, Os07g0686100, Os09g0456200, PP2C30, PP2C50, PP2C53, PP2C68, PYL10, PYL5, PYL9, SAPK10, SAPK8, SAPK9, UPI0001C7C4DA, UPI0001C7D931, UPI0001C7EA56